bisphenol A (part 39 of 39)
Homo sapiens, Comparative Toxicogenomics Database, MeSH C006780

- bisphenol A results in decreased reactive oxygen species biosynthetic process, in Colon, Goblet Cells, Cell Line, Tumor, Mitochondria (PMID 30841469)
- bisphenol A results in increased reactive oxygen species biosynthetic process, in Lymphocytes, Cell Line, Transformed (PMID 25101517)
- bisphenol A results in increased reactive oxygen species biosynthetic process, in MCF-7 Cells (PMID 26916392)
- bisphenol A results in increased reactive oxygen species biosynthetic process, in A549 Cells (PMID 28709031)
- bisphenol A results in increased reactive oxygen species biosynthetic process, in Fetus, Lung, Fibroblasts, Cell Line (PMID 29275510)
- bisphenol A results in increased reactive oxygen species biosynthetic process, in Hep G2 Cells (PMID 29128613)
- bisphenol A results in increased reactive oxygen species biosynthetic process, in Endometrium, Stromal Cells, Cells, Cultured (PMID 29964091)
- bisphenol A results in increased reactive oxygen species biosynthetic process, in Neurons, Cells, Cultured, Intracellular Space (PMID 30953815)
- Acetylcysteine inhibits the reaction [[bisphenol A affects reactive oxygen species metabolic process] which results in increased abundance of Reactive Oxygen Species], in A549 Cells (PMID 33437163)
- Acetylcysteine inhibits the reaction [[bisphenol A affects reactive oxygen species metabolic process] which results in increased abundance of Reactive Oxygen Species], in Spleen, B-Lymphocytes, Cell Line (PMID 37257343)
- Acetylcysteine inhibits the reaction [[bisphenol A affects reactive oxygen species metabolic process] which results in increased abundance of Reactive Oxygen Species], in Insulin-Secreting Cells, Cell Line, Transformed (PMID 35563431)
- [Acetylcysteine results in increased reactive oxygen species metabolic process] inhibits the reaction [bisphenol A results in increased abundance of Reactive Oxygen Species], in Precursor Cells, B-Lymphoid, Cell Line, Tumor (PMID 32023790)
- Asian ginseng inhibits the reaction [[bisphenol A affects reactive oxygen species metabolic process] which results in increased abundance of Reactive Oxygen Species], in A549 Cells (PMID 33437163)
- bisphenol A affects reactive oxygen species metabolic process, in MCF-7 Cells (PMID 31916403)
- bisphenol A affects reactive oxygen species metabolic process, in Prostate, Fibroblasts, Cell Line, Mitochondria (PMID 34474090)
- bisphenol A affects reactive oxygen species metabolic process, in Dermis, Fibroblasts, Cells, Cultured (PMID 34439521)
- bisphenol A affects reactive oxygen species metabolic process, in A549 Cells (PMID 33437163)
- bisphenol A affects reactive oxygen species metabolic process, in Neurons, Cell Line, Tumor (PMID 34748853, 38211720)
- bisphenol A affects reactive oxygen species metabolic process, in Spleen, B-Lymphocytes, Cell Line (PMID 37257343)
- bisphenol A affects reactive oxygen species metabolic process, in HaCaT Cells (PMID 36336871)
- bisphenol A affects reactive oxygen species metabolic process, in Hep G2 Cells (PMID 36336871)
- bisphenol A affects reactive oxygen species metabolic process, in Insulin-Secreting Cells, Cell Line, Transformed (PMID 35563431)
- bisphenol A affects reactive oxygen species metabolic process, in Trophoblasts, Cell Line, Transformed (PMID 38326183)
- bisphenol A affects reactive oxygen species metabolic process, in Neurons, Cell Line, Tumor, Spheroids, Cellular (PMID 38211720)
- [bisphenol A affects reactive oxygen species metabolic process] which affects the abundance of Reactive Oxygen Species, in MCF-7 Cells (PMID 31916403)
- [bisphenol A affects reactive oxygen species metabolic process] which results in decreased abundance of Reactive Oxygen Species, in Neurons, Cell Line, Tumor (PMID 34748853, 38211720)
- [bisphenol A affects reactive oxygen species metabolic process] which results in decreased abundance of Reactive Oxygen Species, in Neurons, Cell Line, Tumor, Spheroids, Cellular (PMID 38211720)
- [bisphenol A affects reactive oxygen species metabolic process] which results in increased abundance of Reactive Oxygen Species, in Prostate, Fibroblasts, Cell Line, Mitochondria (PMID 34474090)
- [bisphenol A affects reactive oxygen species metabolic process] which results in increased abundance of Reactive Oxygen Species, in Dermis, Fibroblasts, Cells, Cultured (PMID 34439521)
- [bisphenol A affects reactive oxygen species metabolic process] which results in increased abundance of Reactive Oxygen Species, in A549 Cells (PMID 33437163)
- [bisphenol A affects reactive oxygen species metabolic process] which results in increased abundance of Reactive Oxygen Species, in Spleen, B-Lymphocytes, Cell Line (PMID 37257343)
- [bisphenol A affects reactive oxygen species metabolic process] which results in increased abundance of Reactive Oxygen Species, in HaCaT Cells (PMID 36336871)
- [bisphenol A affects reactive oxygen species metabolic process] which results in increased abundance of Reactive Oxygen Species, in Hep G2 Cells (PMID 36336871)
- [bisphenol A affects reactive oxygen species metabolic process] which results in increased abundance of Reactive Oxygen Species, in Insulin-Secreting Cells, Cell Line, Transformed (PMID 35563431)
- [bisphenol A affects reactive oxygen species metabolic process] which results in increased abundance of Reactive Oxygen Species, in Trophoblasts, Cell Line, Transformed (PMID 38326183)
- [bisphenol A co-treated with 4-cumylphenol] affects reactive oxygen species metabolic process, in MCF-7 Cells (PMID 31916403)
- [[bisphenol A co-treated with 4-cumylphenol] affects reactive oxygen species metabolic process] which affects the abundance of Reactive Oxygen Species, in MCF-7 Cells (PMID 31916403)
- bisphenol A results in increased reactive oxygen species metabolic process, in Cervix Uteri, Cell Line (PMID 18246544)
- bisphenol A results in increased reactive oxygen species metabolic process, in Breast, Cell Line, Tumor (PMID 39736419)
- [bisphenol A results in increased reactive oxygen species metabolic process] which results in increased abundance of Reactive Oxygen Species, in Breast, Cell Line, Tumor, Intracellular Space (PMID 39736419)
- Chloroquine inhibits the reaction [[bisphenol A affects reactive oxygen species metabolic process] which results in increased abundance of Reactive Oxygen Species], in Trophoblasts, Cell Line, Transformed (PMID 38326183)
- Deferoxamine inhibits the reaction [[bisphenol A affects reactive oxygen species metabolic process] which results in increased abundance of Reactive Oxygen Species], in Trophoblasts, Cell Line, Transformed (PMID 38326183)
- ferrostatin-1 inhibits the reaction [[bisphenol A affects reactive oxygen species metabolic process] which results in increased abundance of Reactive Oxygen Species], in Trophoblasts, Cell Line, Transformed (PMID 38326183)
- Phytochemicals inhibits the reaction [bisphenol A results in increased reactive oxygen species metabolic process], in Cervix Uteri, Cell Line (PMID 18246544)
- WWTR1 protein affects the reaction [[bisphenol A affects reactive oxygen species metabolic process] which results in increased abundance of Reactive Oxygen Species], in Trophoblasts, Cell Line, Transformed (PMID 38326183)
- YAP1 protein affects the reaction [[bisphenol A affects reactive oxygen species metabolic process] which results in increased abundance of Reactive Oxygen Species], in Trophoblasts, Cell Line, Transformed (PMID 38326183)
- bisphenol A affects regulation of blood pressure, in Cardiovascular System (PMID 22851732, 32574892, 33625709)
- bisphenol A affects regulation of cell population proliferation, in Ovary, Oocytes, Granulosa Cells (PMID 37084542)
- bisphenol A affects regulation of cellular amino acid metabolic process, in MCF-7 Cells (PMID 27514991)
- bisphenol A affects regulation of cellular amino acid metabolic process, in Urine (PMID 28973422)
- [bisphenol A affects regulation of cellular amino acid metabolic process] which affects the abundance of Amino Acids, in MCF-7 Cells (PMID 27514991)
- [bisphenol A co-treated with Cadmium Chloride] affects regulation of cellular amino acid metabolic process, in MCF-7 Cells (PMID 27514991)
- [[bisphenol A co-treated with Cadmium Chloride] affects regulation of cellular amino acid metabolic process] which affects the abundance of Amino Acids, in MCF-7 Cells (PMID 27514991)
- bisphenol A affects regulation of glomerular filtration, in Kidney (PMID 32645486)
- bisphenol A affects regulation of heart contraction, in Myocytes, Cardiac, Stem Cells, Cell Line (PMID 37567409)
- bisphenol A affects regulation of lipid metabolic process, in MCF-7 Cells (PMID 27514991)
- [bisphenol A affects regulation of lipid metabolic process] which affects the abundance of Phosphatidylcholines, in MCF-7 Cells (PMID 27514991)
- [bisphenol A affects regulation of lipid metabolic process] which results in decreased abundance of Sphingomyelins, in MCF-7 Cells (PMID 27514991)
- [bisphenol A co-treated with Cadmium Chloride] affects regulation of lipid metabolic process, in MCF-7 Cells (PMID 27514991)
- [[bisphenol A co-treated with Cadmium Chloride] affects regulation of lipid metabolic process] which affects the abundance of Phosphatidylcholines, in MCF-7 Cells (PMID 27514991)
- bisphenol A affects regulation of membrane depolarization during cardiac muscle cell action potential, in Induced Pluripotent Stem Cells, Myocytes, Cardiac (PMID 38310357)
- benzyloxycarbonyltyrosyl-valyl-alanyl-aspartic acid fluoromethyl ketone inhibits the reaction [bisphenol A affects regulation of mitochondrial membrane potential], in Brain (PMID 35439536)
- bisphenol A affects regulation of mitochondrial membrane potential, in Lymphocytes, Cell Line, Transformed (PMID 25101517)
- bisphenol A affects regulation of mitochondrial membrane potential, in Colon, Goblet Cells, Cell Line, Tumor, Mitochondria (PMID 30841469)
- bisphenol A affects regulation of mitochondrial membrane potential, in Brain (PMID 35439536)
- bisphenol A affects regulation of mitochondrial membrane potential, in Hep G2 Cells, Mitochondria (PMID 36336871)
- bisphenol A affects regulation of mitochondrial membrane potential, in HaCaT Cells, Mitochondria (PMID 36336871)
- bisphenol A affects regulation of mitochondrial membrane potential, in Ovary, Granulosa Cells, Cell Line, Tumor, Mitochondria (PMID 38421590)
- [bisphenol A co-treated with perfluorooctane sulfonic acid] results in increased regulation of mitochondrial membrane potential, in Fetus, Membranes, Mesenchymal Stem Cells, Cells, Cultured, Mitochondria (PMID 37834465)
- [bisphenol A co-treated with perfluorooctanoic acid] results in increased regulation of mitochondrial membrane potential, in Fetus, Membranes, Mesenchymal Stem Cells, Cells, Cultured, Mitochondria (PMID 37834465)
- Calcitriol inhibits the reaction [bisphenol A affects regulation of mitochondrial membrane potential], in Ovary, Granulosa Cells, Cell Line, Tumor, Mitochondria (PMID 38421590)
- epigallocatechin gallate inhibits the reaction [bisphenol A affects regulation of mitochondrial membrane potential], in Brain (PMID 35439536)
- bisphenol A affects regulation of nucleus size, in Granulosa Cells, Cell Line, Tumor (PMID 33258555)
- bisphenol A affects regulation of steroid biosynthetic process, in Urine (PMID 28973422)
- [bisphenol A affects regulation of thyroid hormone generation] which affects the abundance of Thyroxine, in Serum (PMID 32464474)
- [bisphenol A affects regulation of thyroid hormone generation] which affects the abundance of Triiodothyronine, in Serum (PMID 32464474)
- bisphenol A results in decreased renal system process, in Kidney (PMID 21147601)
- bisphenol A results in decreased response to antineoplastic agent, in Mammary Glands, Human, Cell Line, Tumor (PMID 28426875)
- [bisphenol A results in decreased response to antineoplastic agent] which results in decreased susceptibility to GW 583340, in Mammary Glands, Human, Cell Line, Tumor (PMID 28426875)
- [[Endocrine Disruptors results in increased abundance of bisphenol A] which affects response to oxidative stress] which affects the abundance of 8-epi-prostaglandin F2alpha, in Urine (PMID 34619205)
- [[Endocrine Disruptors results in increased abundance of bisphenol A] which affects response to oxidative stress] which affects the abundance of 8-Hydroxy-2'-Deoxyguanosine, in Urine (PMID 34619205)
- bisphenol A results in decreased RNA methylation, in A549 Cells (PMID 31146095)
- bisphenol A results in decreased RNA methylation, in Granulosa Cells, Cell Line, Tumor (PMID 38354435)
- [bisphenol A results in decreased RNA methylation] which results in decreased abundance of N-methyladenosine, in A549 Cells (PMID 31146095)
- [bisphenol A results in decreased RNA methylation] which results in decreased abundance of N-methyladenosine, in Granulosa Cells, Cell Line, Tumor (PMID 38354435)
- bisphenol A affects serine family amino acid biosynthetic process, in Hep G2 Cells (PMID 31121516)
- [bisphenol A co-treated with Stigmasterol] results in decreased Sertoli cell proliferation, in Testis (PMID 30245210)
- bisphenol A results in increased SMAD protein signal transduction, in Mammary Glands, Human, Epithelial Cells, Stem Cells, Cell Line (PMID 27740625)
- bisphenol A results in increased social behavior (PMID 28747197)
- bisphenol A results in decreased sperm ejaculation, in Testis (PMID 19906654)
- bisphenol A affects spindle assembly, in HeLa Cells (PMID 30980863)
- bisphenol A affects spindle assembly, in MCF-7 Cells (PMID 30980863)
- bisphenol A results in increased stem cell proliferation, in Prostate, Epithelial Cells (PMID 24424067)
- bisphenol A affects steroid metabolic process, in Cell Line, Tumor (PMID 24563381)
- bisphenol A results in increased stress fiber assembly, in Breast, Cell Line, Tumor (PMID 25096985)
- [bisphenol A co-treated with G3BP1 protein] results in increased stress granule assembly, in HaCaT Cells (PMID 38734221)
- bisphenol A results in increased stress granule assembly, in Bone and Bones, Cell Line, Tumor (PMID 33431410)
- bisphenol A results in increased stress granule assembly, in Myeloid Cells, Cell Line, Tumor (PMID 33431410)
- Cycloheximide inhibits the reaction [bisphenol A results in increased stress granule assembly], in Bone and Bones, Cell Line, Tumor (PMID 33431410)
- EIF2AK1 protein affects the reaction [bisphenol A results in increased stress granule assembly], in Myeloid Cells, Cell Line, Tumor (PMID 33431410)
- EIF2AK3 protein affects the reaction [bisphenol A results in increased stress granule assembly], in Bone and Bones, Cell Line, Tumor (PMID 33431410)
- EIF2AK3 protein affects the reaction [bisphenol A results in increased stress granule assembly], in Myeloid Cells, Cell Line, Tumor (PMID 33431410)
- G3BP1 protein affects the reaction [bisphenol A results in increased stress granule assembly], in Bone and Bones, Cell Line, Tumor (PMID 33431410)
- G3BP2 protein affects the reaction [bisphenol A results in increased stress granule assembly], in Bone and Bones, Cell Line, Tumor (PMID 33431410)
- Puromycin promotes the reaction [bisphenol A results in increased stress granule assembly], in Bone and Bones, Cell Line, Tumor (PMID 33431410)
- bisphenol A affects succinate metabolic process, in Hep G2 Cells (PMID 31121516)
- [bisphenol A affects succinate metabolic process] which results in increased secretion of Succinic Acid, in Hep G2 Cells (PMID 31121516)
- bisphenol A affects superoxide anion generation, in Podocytes, Cell Line, Transformed (PMID 33024228)
- [bisphenol A affects superoxide anion generation] which results in increased abundance of Superoxides, in Podocytes, Cell Line, Transformed (PMID 33024228)
- bisphenol A results in decreased superoxide dismutase activity, in Colon, Cell Line (PMID 36633214)
- bisphenol A results in decreased superoxide dismutase activity, in Ovary, Epithelial Cells, Cell Line, Tumor (PMID 39059691)
- Melatonin inhibits the reaction [bisphenol A results in decreased superoxide dismutase activity], in Colon, Cell Line (PMID 36633214)
- bisphenol A results in increased superoxide-generating NADPH oxidase activity, in Kidney Tubules, Proximal, Epithelial Cells, Cell Line (PMID 29214717)
- bisphenol A results in increased telomerase activity, in Hep G2 Cells (PMID 26397976)
- [Fulvestrant co-treated with bisphenol A] results in increased telomerase activity, in Hep G2 Cells (PMID 26397976)
- bisphenol A affects telomere maintenance, in Blood (PMID 31004310)
- bisphenol A affects testosterone biosynthetic process, in Adrenal Cortex, Cell Line, Tumor (PMID 33753083)
- [bisphenol A affects testosterone biosynthetic process] which results in decreased abundance of Testosterone, in Adrenal Cortex, Cell Line, Tumor (PMID 33753083)
- bisphenol A results in decreased testosterone biosynthetic process, in Serum (PMID 27383665)
- bisphenol A results in decreased testosterone biosynthetic process, in Testis (PMID 28482050)
- bisphenol A results in decreased testosterone biosynthetic process, in Adrenal Glands, Cell Line, Tumor (PMID 31352099)
- bisphenol A results in increased testosterone biosynthetic process, in Serum (PMID 24786630)
- Ketoconazole promotes the reaction [bisphenol A results in decreased testosterone biosynthetic process], in Adrenal Glands, Cell Line, Tumor (PMID 31352099)
- bisphenol A results in decreased testosterone dehydrogenase [NAD(P)] activity, in Placenta, Microsomes (PMID 39313105)
- [bisphenol A results in decreased testosterone dehydrogenase [NAD(P)] activity] which results in decreased activity of HSD3B1 protein, in Placenta, Microsomes (PMID 39313105)
- [bisphenol A results in decreased testosterone secretion] which results in decreased abundance of Testosterone, in Serum (PMID 24945889)
- bisphenol A results in increased testosterone secretion, in Serum (PMID 24786630)
- bisphenol A affects threonine biosynthetic process, in Hep G2 Cells (PMID 31121516)
- bisphenol A results in decreased thyroid hormone transport, in Madin Darby Canine Kidney Cells (PMID 28119167)
- [bisphenol A affects translation initiation complex] which results in decreased translational initiation, in Bone and Bones, Cell Line, Tumor (PMID 33431410)
- bisphenol A results in decreased translational initiation, in Bone and Bones, Cell Line, Tumor (PMID 33431410)
- bisphenol A affects translation initiation complex, in Bone and Bones, Cell Line, Tumor (PMID 33431410)
- bisphenol A results in increased triglyceride biosynthetic process, in Adipocytes (PMID 24418828)
- bisphenol A results in increased triglyceride biosynthetic process, in Cells, Cultured (PMID 24418828)
- bisphenol A results in increased triglyceride biosynthetic process, in Hep G2 Cells (PMID 25111128, 28483554, 28500084)
- bisphenol A results in increased triglyceride biosynthetic process, in Adipocytes, Cells, Cultured (PMID 25878060)
- bisphenol A results in increased triglyceride biosynthetic process, in Liver, Cell Line, Tumor (PMID 27322340)
- SREBF1 protein affects the reaction [bisphenol A results in increased triglyceride biosynthetic process], in Hep G2 Cells (PMID 28483554)
- 4-phenylbutyric acid inhibits the reaction [[bisphenol A affects triglyceride metabolic process] which results in increased abundance of Triglycerides], in Liver, Cell Line, Transformed (PMID 36670177)
- bisphenol A affects triglyceride metabolic process, in Liver, Cell Line, Transformed (PMID 36670177)
- [bisphenol A affects triglyceride metabolic process] which results in increased abundance of Triglycerides, in Liver, Cell Line, Transformed (PMID 36670177)
- sulforaphane inhibits the reaction [[bisphenol A affects triglyceride metabolic process] which results in increased abundance of Triglycerides], in Liver, Cell Line, Transformed (PMID 36670177)
- bisphenol A affects tube formation, in Endometrium, Endothelial Cells, Cells, Cultured (PMID 24632125)
- bisphenol A inhibits the reaction [VEGFA protein results in increased tube formation], in Placenta, Trophoblasts, Cell Line (PMID 30352284)
- bisphenol A results in decreased tube formation, in Placenta, Trophoblasts, Cell Line (PMID 30352284)
- bisphenol A affects tyrosine biosynthetic process, in Hep G2 Cells (PMID 31121516)
- bisphenol A affects valine biosynthetic process, in Hep G2 Cells (PMID 31121516)
- bisphenol A affects the reaction [Serotonin results in increased vasoconstriction], in Umbilical Cord, Arteries (PMID 36385337)
- bisphenol A inhibits the reaction [Histamine results in increased vasoconstriction], in Umbilical Cord, Arteries (PMID 36385337)
- bisphenol A results in decreased viral life cycle, in Nose, Epithelial Cells, Cells, Cultured (PMID 26684252)
- bisphenol A results in increased voltage-gated calcium channel activity, in Insulin-Secreting Cells, Cell Line, Tumor (PMID 35457000)
- bisphenol A results in decreased voltage-gated potassium channel activity, in Insulin-Secreting Cells, Cell Line, Tumor (PMID 35457000)
- bisphenol A results in decreased voltage-gated sodium channel activity involved in cardiac muscle cell action potential, in Myocytes, Cardiac (PMID 34240201)
- 2-(2-amino-3-methoxyphenyl)-4H-1-benzopyran-4-one inhibits the reaction [bisphenol A results in increased wound healing, spreading of cells], in Breast, Cell Line, Tumor (PMID 27038254)
- 2-(2-amino-3-methoxyphenyl)-4H-1-benzopyran-4-one inhibits the reaction [bisphenol A results in increased wound healing, spreading of cells], in Lung, Cell Line, Tumor (PMID 25312822)
- 2-(4-morpholinyl)-8-phenyl-4H-1-benzopyran-4-one inhibits the reaction [bisphenol A results in increased wound healing, spreading of cells], in Breast, Cell Line, Tumor (PMID 27038254)
- 4,4,',4'',4'''-(carbonylbis(imino-5,1,3-benzenetriylbis(carbonylimino)))tetrakis(benzene-1,3-disulfonate) affects the reaction [bisphenol A results in increased wound healing, spreading of cells], in Mammary Glands, Human, Cell Line, Tumor (PMID 30611077)
- 4-(6-bromo-1,3-benzodioxol-5-yl)-3a,4,5,9b-3H-cyclopenta(c)quinoline inhibits the reaction [bisphenol A results in increased wound healing, spreading of cells], in Lung, Cell Line, Tumor (PMID 25312822)
- 4-(6-bromo-1,3-benzodioxol-5-yl)-3a,4,5,9b-3H-cyclopenta(c)quinoline inhibits the reaction [bisphenol A results in increased wound healing, spreading of cells], in Breast, Cell Line, Tumor (PMID 28858478)
- bisphenol A affects wound healing, spreading of cells, in Thyroid Epithelial Cells, Cell Line, Transformed (PMID 33469997)
- bisphenol A results in decreased wound healing, spreading of cells, in Trophoblasts, Cell Line, Transformed (PMID 32981897)
- bisphenol A results in decreased wound healing, spreading of cells, in Lung, Epithelial Cells, Cell Line (PMID 32012983)
- bisphenol A results in decreased wound healing, spreading of cells, in Urinary Bladder, Cell Line (PMID 38372072)
- bisphenol A results in decreased wound healing, spreading of cells, in Urinary Bladder, Cell Line, Tumor (PMID 38372072)
- bisphenol A results in increased wound healing, spreading of cells, in Breast, Cell Line, Tumor (PMID 27038254, 28858478, 32325111)
- bisphenol A results in increased wound healing, spreading of cells, in Lung, Cell Line, Tumor (PMID 25312822)
- bisphenol A results in increased wound healing, spreading of cells, in HeLa Cells (PMID 30611077)
- bisphenol A results in increased wound healing, spreading of cells, in Hep G2 Cells (PMID 30611077)
- bisphenol A results in increased wound healing, spreading of cells, in Mammary Glands, Human, Cell Line, Tumor (PMID 30611077)
- bisphenol A results in increased wound healing, spreading of cells, in Nasopharynx, Cell Line, Tumor (PMID 32360864)
- bisphenol A results in increased wound healing, spreading of cells, in Ovary, Epithelial Cells, Cell Line, Tumor (PMID 33419253)
- bisphenol A results in increased wound healing, spreading of cells, in MCF-7 Cells (PMID 31601247)
- bisphenol A results in increased wound healing, spreading of cells, in HT29 Cells (PMID 34743013)
- bisphenol A results in increased wound healing, spreading of cells, in Ovary, Cell Line, Tumor (PMID 37080528)
- bisphenol A results in increased wound healing, spreading of cells, in Neurons, Cell Line, Tumor (PMID 25784559)
- BRAF protein mutant form affects the reaction [bisphenol A affects wound healing, spreading of cells], in Thyroid Epithelial Cells, Cell Line, Transformed (PMID 33469997)
- [BRAF protein mutant form affects the susceptibility to bisphenol A] which affects wound healing, spreading of cells, in Thyroid Epithelial Cells, Cell Line, Transformed (PMID 33469997)
- Fulvestrant inhibits the reaction [bisphenol A results in increased wound healing, spreading of cells], in MCF-7 Cells (PMID 31601247)
- KT 5823 affects the reaction [bisphenol A results in increased wound healing, spreading of cells], in Mammary Glands, Human, Cell Line, Tumor (PMID 30611077)
- Lithium Chloride inhibits the reaction [bisphenol A results in increased wound healing, spreading of cells], in Nasopharynx, Cell Line, Tumor (PMID 32360864)
- RTKI cpd inhibits the reaction [bisphenol A results in increased wound healing, spreading of cells], in Lung, Cell Line, Tumor (PMID 25312822)
- RTKI cpd inhibits the reaction [bisphenol A results in increased wound healing, spreading of cells], in Breast, Cell Line, Tumor (PMID 32325111)
- U 0126 inhibits the reaction [bisphenol A results in increased wound healing, spreading of cells], in HT29 Cells (PMID 34743013)
- [[Aroclors co-treated with Glutathione co-treated with Uridine Diphosphate Glucuronic Acid co-treated with Phosphoadenosine Phosphosulfate] results in increased xenobiotic metabolic process] inhibits the reaction [bisphenol A binds to and results in increased activity of ESR1 protein], in Bone and Bones, Cell Line, Tumor (PMID 29162470)
- [[Aroclors co-treated with Glutathione co-treated with Uridine Diphosphate Glucuronic Acid co-treated with Phosphoadenosine Phosphosulfate] results in increased xenobiotic metabolic process] inhibits the reaction [bisphenol A inhibits the reaction [Stanozolol binds to and results in increased activity of AR protein]], in Bone and Bones, Cell Line, Tumor (PMID 29162470)
- [Adhesives results in increased xenobiotic transport] which results in increased abundance of bisphenol A, in Urine (PMID 29961922)
